MNXR142541: Manganese oxide reductase

Reaction: MnO2 [side 1] + menaquinol-7 [side 2] = menaquinone-7 [side 2] + Mn(2+) [side 1] + 2 H2O [side 1]
Not balanced or not checked. Transport between compartments.

The same reaction in each source database:
- ModelSEED rxn13723 (Manganese oxide reductase; MN or): 2 H+ [inside] + mql7 [outside] + Manganese(IV) oxide [inside] = 2 H2O [inside] + Mn2+ [inside] + Menaquinone 7 [outside]
